Sodium Fluoride (part 1 of 2)
Homo sapiens, Comparative Toxicogenomics Database, MeSH D012969

Sodium Fluoride results in increased expression of mRNA:
- MIR1193, MIR155, MIR216B, MIR3132, MIR3173, MIR4468, MIR4476, MIR4716, MIR548E, MIR570, MIR609, SNORD115-7, SNORD116-1, SNORD36B, SNORD42B, SNORD43, SNORD46, SNORD53, SNORD73B, SNORD84, SNORD93, TNFRSF11B (PMID 26339601)
- CASP3, CASP8, FAS, FASLG (PMID 19852076)
- CYBA, ICAM1, PTX3, VCAM1 (PMID 27750169)
- HMOX1, NFE2L2, NQO1, RELA (PMID 28012895)
- ATM, CDKN1A, TP53 (PMID 22525295)
- CTNNB1, MIR21, RUNX2 (PMID 34942272)
- DDIT3, ERN1, HSPA5 (PMID 24231001)
- ALOX15, ALOX15B (PMID 22426295)
- CCND1, CDK4 (PMID 31669217)
- CXCL8 (PMID 25540590)
- PTGS2 (PMID 19376214)
- WNT9A (PMID 33982124)

Sodium Fluoride results in decreased expression of mRNA:
- BGLAP, MIR1181, MIR1909, MIR1914, MIR3622A, MIR371B, MIR4274, MIR4321, MIR4633, MIR4673, MIR4750, MIR498, MIR665, MIR671, MIR760, RUNX2, SNORD58A, TNFSF11 (PMID 26339601)
- BCL2, BIRC2, BIRC5 (PMID 28962382)
- GPX4, NFE2L2, SLC7A11 (PMID 38342390)
- CDKN1A (PMID 31669217)
- CDKN2A (PMID 30259626)

Sodium Fluoride results in increased expression of protein:
- ANXA5, ICAM1, ICAM3 (PMID 22093110)
- DDIT3, ERN1, HSPA5 (PMID 24231001)
- ALOX15, ALOX15B (PMID 22426295)
- ALPL, BGLAP (PMID 30259626)
- CCND1, CDK4 (PMID 31669217)
- CDKN1A, TP53 (PMID 22525295)
- CTNNB1, RUNX2 (PMID 34942272)
- PTX3, VCAM1 (PMID 27750169)
- BDNF (PMID 30130557)
- LPO (PMID 9504181)
- PTGS2 (PMID 19376214)
- WNT9A (PMID 33982124)

Sodium Fluoride results in decreased expression of protein:
- DLG4, NTRK2, SYP (PMID 30130557)
- GPX4, NFE2L2, SLC7A11 (PMID 38342390)
- DKK2, PTEN (PMID 34942272)
- CDKN1A (PMID 31669217)
- CDKN2A (PMID 30259626)

Sodium Fluoride results in increased phosphorylation of protein:
- MAPK1, MAPK3, MAPKAPK2 (PMID 19376214)

Sodium Fluoride affects the expression of mRNA:
- MIR4271, MIR4428 (PMID 26339601)
- NFKBIA (PMID 28012895)

Sodium Fluoride affects the localization of protein:
- CA2 (PMID 21708216)
- CTNNB1 (PMID 33982124)

Sodium Fluoride results in increased methylation of promoter:
- CDKN1A (PMID 31669217)
- CDKN2A (PMID 30259626)

Sodium Fluoride results in decreased phosphorylation of protein:
- AKT1 (PMID 21708216)

Sodium Fluoride results in increased activity of protein:
- CASP3 (PMID 19852076)

Sodium Fluoride results in decreased activity of protein:
- CAT (PMID 28012895)

Sodium Fluoride results in increased secretion of protein:
- CXCL8 (PMID 25540590)

Sodium Fluoride results in decreased expression of:
- MIRLET7C (PMID 33982124)

Sodium Fluoride results in increased cleavage of protein:
- PARP1 (PMID 28962382)

Sodium Fluoride results in increased splicing of mRNA:
- XBP1 (PMID 24231001)

Interactions in context:
- Sodium Fluoride inhibits the reaction [AADAC protein results in decreased acetylation of Rifabutin] (PMID 21856291)
- Sodium Fluoride inhibits the reaction [AADAC protein results in decreased acetylation of Rifampin] (PMID 21856291)
- Sodium Fluoride inhibits the reaction [AADAC protein results in decreased acetylation of rifapentine] (PMID 21856291)
- Sodium Fluoride inhibits the reaction [ABCC1 protein results in increased export of 2',7'-bis-(carboxypropyl)-5(6)-carboxyfluorescein] (PMID 16101123)
- ADRB1 protein polymorphism affects the susceptibility to Sodium Fluoride (PMID 14502278)
- SIRT3 protein affects the reaction [[Sodium Fluoride results in increased abundance of Fluorides] which results in increased expression of ALPL protein] (PMID 39012504)
- SOD2 protein affects the reaction [[Sodium Fluoride results in increased abundance of Fluorides] which results in increased expression of ALPL protein] (PMID 39012504)
- [Sodium Fluoride results in increased abundance of Fluorides] which results in increased expression of ALPL protein (PMID 39012504)
- Acetylcysteine inhibits the reaction [Sodium Fluoride results in increased expression of ANXA5 protein] (PMID 22093110)
- SIRT3 protein inhibits the reaction [[Sodium Fluoride results in increased abundance of Fluorides] which results in decreased expression of ATP6 mRNA] (PMID 34780879)
- [Sodium Fluoride results in increased abundance of Fluorides] which results in decreased expression of ATP6 mRNA (PMID 34780879)
- Sodium Fluoride inhibits the reaction [CA2 protein binds to BAD protein] (PMID 21708216)
- [Sodium Fluoride inhibits the reaction [CA2 protein binds to BAD protein]] promotes the reaction [BAD protein binds to BCL2 protein] (PMID 21708216)
- Sodium Fluoride promotes the reaction [BAD protein binds to BCL2 protein] (PMID 21708216)
- Sodium Fluoride results in increased expression of and results in decreased phosphorylation of BAD protein (PMID 21708216)
- Sodium Fluoride inhibits the reaction [BCHE protein results in increased metabolism of Butyrylthiocholine] (PMID 27109752)
- 2-(2-amino-3-methoxyphenyl)-4H-1-benzopyran-4-one inhibits the reaction [Sodium Fluoride results in increased expression of BDNF protein] (PMID 30130557)
- MIR21 mRNA affects the reaction [Sodium Fluoride results in increased expression of BGLAP protein] (PMID 34942272)
- Sodium Fluoride results in increased cleavage of and results in increased activity of CASP3 protein (PMID 21708216)
- Sodium Fluoride results in increased cleavage of and results in increased activity of CASP8 protein (PMID 21708216)
- Sodium Fluoride results in increased cleavage of and results in increased activity of CASP9 protein (PMID 21708216)
- Acetylcysteine inhibits the reaction [Sodium Fluoride results in decreased activity of CAT protein] (PMID 28012895)
- protocatechuic acid methyl ester inhibits the reaction [Sodium Fluoride results in decreased activity of CAT protein] (PMID 28012895)
- MIRLET7C inhibits the reaction [Sodium Fluoride results in increased expression of CCND1 mRNA] (PMID 33982124)
- MIRLET7C inhibits the reaction [Sodium Fluoride results in increased expression of CCND1 protein] (PMID 33982124)
- Sodium Fluoride promotes the reaction [CTNNB1 protein binds to CCND1 promoter] (PMID 33982124)
- Decitabine inhibits the reaction [Sodium Fluoride results in decreased expression of CDKN1A mRNA] (PMID 31669217)
- Decitabine inhibits the reaction [Sodium Fluoride results in decreased expression of CDKN1A protein] (PMID 31669217)
- Decitabine inhibits the reaction [Sodium Fluoride results in increased methylation of CDKN1A promoter] (PMID 31669217)
- Decitabine inhibits the reaction [Sodium Fluoride results in decreased expression of CDKN2A mRNA] (PMID 30259626)
- Decitabine inhibits the reaction [Sodium Fluoride results in decreased expression of CDKN2A protein] (PMID 30259626)
- Decitabine inhibits the reaction [Sodium Fluoride results in increased methylation of CDKN2A promoter] (PMID 30259626)
- SIRT3 protein affects the reaction [[Sodium Fluoride results in increased abundance of Fluorides] which results in increased expression of COL1A1 protein] (PMID 39012504)
- [Sodium Fluoride results in increased abundance of Fluorides] which results in increased expression of COL1A1 protein (PMID 39012504)
- SIRT3 protein inhibits the reaction [[Sodium Fluoride results in increased abundance of Fluorides] which results in decreased expression of COX1 mRNA] (PMID 34780879)
- [Sodium Fluoride results in increased abundance of Fluorides] which results in decreased expression of COX1 mRNA (PMID 34780879)
- CTNNB1 protein affects the reaction [Sodium Fluoride results in increased expression of MIR21 mRNA] (PMID 34942272)
- MIR21 mRNA affects the reaction [Sodium Fluoride results in increased expression of CTNNB1 protein] (PMID 34942272)
- 2-(2-amino-3-methoxyphenyl)-4H-1-benzopyran-4-one inhibits the reaction [Sodium Fluoride results in increased secretion of CXCL8 protein] (PMID 25540590)
- 4-(4-fluorophenyl)-2-(4-hydroxyphenyl)-5-(4-pyridyl)imidazole inhibits the reaction [Sodium Fluoride results in increased secretion of CXCL8 protein] (PMID 25540590)
- Curcumin inhibits the reaction [Sodium Fluoride results in increased secretion of CXCL8 protein] (PMID 25540590)
- pyrazolanthrone inhibits the reaction [Sodium Fluoride results in increased secretion of CXCL8 protein] (PMID 25540590)
- RELA protein affects the reaction [Sodium Fluoride results in increased secretion of CXCL8 protein] (PMID 25540590)
- SIRT3 protein inhibits the reaction [[Sodium Fluoride results in increased abundance of Fluorides] which results in decreased expression of CYTB mRNA] (PMID 34780879)
- [Sodium Fluoride results in increased abundance of Fluorides] which results in decreased expression of CYTB mRNA (PMID 34780879)
- Potassium Iodide inhibits the reaction [Sodium Fluoride results in increased expression of DDIT3 protein] (PMID 24231001)
- [Sodium Fluoride co-treated with Potassium Iodide] results in increased expression of DDIT3 mRNA (PMID 24231001)
- MIR21 mRNA affects the reaction [Sodium Fluoride results in decreased expression of DKK2 protein] (PMID 34942272)
- 2-(2-amino-3-methoxyphenyl)-4H-1-benzopyran-4-one inhibits the reaction [Sodium Fluoride results in decreased expression of DLG4 protein] (PMID 30130557)
- Potassium Iodide promotes the reaction [Sodium Fluoride results in increased expression of ERN1 protein] (PMID 24231001)
- [Sodium Fluoride co-treated with Potassium Iodide] results in increased expression of ERN1 mRNA (PMID 24231001)
- FAS protein affects the susceptibility to Sodium Fluoride (PMID 19852076)
- SIRT3 protein inhibits the reaction [[Sodium Fluoride results in increased abundance of Fluorides] which results in increased acetylation of FOXO3 protein] (PMID 34780879)
- [Sodium Fluoride results in increased abundance of Fluorides] which results in increased acetylation of FOXO3 protein (PMID 34780879)
- Sodium Fluoride inhibits the reaction [Aluminum Chloride binds to and results in decreased activity of GLUD1 protein] (PMID 14625697)
- protocatechuic acid methyl ester inhibits the reaction [Sodium Fluoride results in increased expression of HMOX1 mRNA] (PMID 28012895)
- Potassium Iodide inhibits the reaction [Sodium Fluoride results in increased expression of HSPA5 mRNA] (PMID 24231001)
- Potassium Iodide inhibits the reaction [Sodium Fluoride results in increased expression of HSPA5 protein] (PMID 24231001)
- Acetylcysteine inhibits the reaction [Sodium Fluoride results in increased expression of ICAM1 protein] (PMID 22093110)
- protocatechuic acid methyl ester inhibits the reaction [Sodium Fluoride results in increased expression of ICAM1 mRNA] (PMID 28012895)
- Sodium Fluoride inhibits the reaction [IL1B protein results in increased expression of ICAM1 protein] (PMID 10946302)
- SIRT3 protein inhibits the reaction [[Sodium Fluoride results in increased abundance of Fluorides] which results in decreased activity of IDH2 protein] (PMID 34780879)
- [Sodium Fluoride results in increased abundance of Fluorides] which results in decreased activity of IDH2 protein (PMID 34780879)
- Sodium Fluoride inhibits the reaction [IL1B protein results in increased expression of SELE protein] (PMID 10946302)
- 2-(2-amino-3-methoxyphenyl)-4H-1-benzopyran-4-one inhibits the reaction [Sodium Fluoride results in increased phosphorylation of MAPK1 protein] (PMID 19376214)
- Sodium Fluoride results in increased phosphorylation of and affects the localization of MAPK1 protein (PMID 30130557)
- U 0126 inhibits the reaction [Sodium Fluoride results in increased phosphorylation of MAPK1 protein] (PMID 19376214)
- 2-(2-amino-3-methoxyphenyl)-4H-1-benzopyran-4-one inhibits the reaction [Sodium Fluoride results in increased phosphorylation of MAPK3 protein] (PMID 19376214)
- Sodium Fluoride results in increased phosphorylation of and affects the localization of MAPK3 protein (PMID 30130557)
- U 0126 inhibits the reaction [Sodium Fluoride results in increased phosphorylation of MAPK3 protein] (PMID 19376214)
- SB 203580 inhibits the reaction [Sodium Fluoride results in increased phosphorylation of MAPKAPK2 protein] (PMID 19376214)
- MIR21 mRNA affects the reaction [Sodium Fluoride results in decreased expression of PTEN protein] (PMID 34942272)
- MIR21 mRNA affects the reaction [Sodium Fluoride results in increased expression of RUNX2 protein] (PMID 34942272)
- SIRT3 protein inhibits the reaction [[Sodium Fluoride results in increased abundance of Fluorides] which results in decreased expression of ND2 mRNA] (PMID 34780879)
- [Sodium Fluoride results in increased abundance of Fluorides] which results in decreased expression of ND2 mRNA (PMID 34780879)
- SIRT3 protein inhibits the reaction [[Sodium Fluoride results in increased abundance of Fluorides] which results in decreased expression of ND5 mRNA] (PMID 34780879)
- [Sodium Fluoride results in increased abundance of Fluorides] which results in decreased expression of ND5 mRNA (PMID 34780879)
- protocatechuic acid methyl ester inhibits the reaction [Sodium Fluoride results in increased expression of NFE2L2 mRNA] (PMID 28012895)
- Curcumin inhibits the reaction [Sodium Fluoride results in increased degradation of NFKBIA protein] (PMID 25540590)
- protocatechuic acid methyl ester inhibits the reaction [Sodium Fluoride affects the expression of NFKBIA mRNA] (PMID 28012895)
- Sodium Fluoride results in increased degradation of and results in increased phosphorylation of NFKBIA protein (PMID 25540590)
- protocatechuic acid methyl ester inhibits the reaction [Sodium Fluoride results in increased expression of NQO1 mRNA] (PMID 28012895)
- 2-(2-amino-3-methoxyphenyl)-4H-1-benzopyran-4-one inhibits the reaction [Sodium Fluoride results in decreased expression of NTRK2 protein] (PMID 30130557)
- [Sodium Fluoride co-treated with Donepezil] results in increased expression of PTGS1 mRNA (PMID 29777723)
- [Sodium Fluoride co-treated with Donepezil] results in increased expression of PTGS1 protein (PMID 29777723)
- [Sodium Fluoride co-treated with Rivastigmine co-treated with Donepezil] results in increased expression of PTGS1 mRNA (PMID 29777723)
- [Sodium Fluoride co-treated with Rivastigmine co-treated with Donepezil] results in increased expression of PTGS1 protein (PMID 29777723)
- [Sodium Fluoride co-treated with Rivastigmine] results in increased expression of PTGS1 mRNA (PMID 29777723)
- [Sodium Fluoride co-treated with Rivastigmine] results in increased expression of PTGS1 protein (PMID 29777723)
- 4-((3-bromophenyl)amino)-6,7-dimethoxyquinazoline inhibits the reaction [Sodium Fluoride results in increased expression of PTGS2 protein] (PMID 19376214)
- AG 1879 inhibits the reaction [Sodium Fluoride results in increased expression of PTGS2 protein] (PMID 19376214)
- Dactinomycin inhibits the reaction [Sodium Fluoride results in increased expression of PTGS2 mRNA] (PMID 19376214)
- protocatechuic acid methyl ester inhibits the reaction [Sodium Fluoride results in increased expression of PTGS2 mRNA] (PMID 28012895)
- pyrazolanthrone promotes the reaction [Sodium Fluoride results in increased expression of PTGS2 protein] (PMID 19376214)
- SB 203580 inhibits the reaction [Sodium Fluoride results in increased expression of PTGS2 protein] (PMID 19376214)
- U 0126 inhibits the reaction [Sodium Fluoride results in increased expression of PTGS2 protein] (PMID 19376214)
- 2-(2-amino-3-methoxyphenyl)-4H-1-benzopyran-4-one inhibits the reaction [Sodium Fluoride affects the localization of RELA protein] (PMID 25540590)
- 4-(4-fluorophenyl)-2-(4-hydroxyphenyl)-5-(4-pyridyl)imidazole inhibits the reaction [Sodium Fluoride affects the localization of RELA protein] (PMID 25540590)
- 4-(4-fluorophenyl)-2-(4-hydroxyphenyl)-5-(4-pyridyl)imidazole inhibits the reaction [Sodium Fluoride results in increased phosphorylation of RELA protein] (PMID 25540590)
- Curcumin inhibits the reaction [Sodium Fluoride results in increased phosphorylation of and affects the localization of RELA protein] (PMID 25540590)
- protocatechuic acid methyl ester inhibits the reaction [Sodium Fluoride results in increased expression of RELA mRNA] (PMID 28012895)
- pyrazolanthrone inhibits the reaction [Sodium Fluoride affects the localization of RELA protein] (PMID 25540590)
- Sodium Fluoride results in increased phosphorylation of and affects the localization of RELA protein (PMID 25540590)
- SIRT3 protein affects the reaction [[Sodium Fluoride results in increased abundance of Fluorides] which results in increased expression of RUNX2 protein] (PMID 39012504)
- SOD2 protein affects the reaction [[Sodium Fluoride results in increased abundance of Fluorides] which results in increased expression of RUNX2 protein] (PMID 39012504)
- [Sodium Fluoride results in increased abundance of Fluorides] which results in increased expression of RUNX2 mRNA (PMID 39012504)
- [Sodium Fluoride results in increased abundance of Fluorides] which results in increased expression of RUNX2 protein (PMID 39012504)
- SIRT3 protein affects the reaction [[Sodium Fluoride results in increased abundance of Fluorides] which results in decreased acetylation of SOD2 protein] (PMID 39012504)
- SIRT3 protein affects the reaction [[Sodium Fluoride results in increased abundance of Fluorides] which results in increased expression of SOD2 mRNA] (PMID 39012504)
- SIRT3 protein affects the reaction [[Sodium Fluoride results in increased abundance of Fluorides] which results in increased expression of SOD2 protein] (PMID 39012504)
- SIRT3 protein inhibits the reaction [[Sodium Fluoride results in increased abundance of Fluorides] which results in decreased activity of and results in increased acetylation of SOD2 protein] (PMID 34780879)
- [Sodium Fluoride results in increased abundance of Fluorides] which results in decreased expression of SIRT3 protein (PMID 34780879)
- [Sodium Fluoride results in increased abundance of Fluorides] which results in increased expression of SIRT3 protein (PMID 39012504)
- [Sodium Fluoride results in increased abundance of Fluorides] which results in decreased acetylation of SOD2 protein (PMID 39012504)
- [Sodium Fluoride results in increased abundance of Fluorides] which results in decreased activity of and results in increased acetylation of SOD2 protein (PMID 34780879)
- [Sodium Fluoride results in increased abundance of Fluorides] which results in increased expression of and results in increased activity of SOD2 protein (PMID 39012504)
- [Sodium Fluoride results in increased abundance of Fluorides] which results in increased expression of SOD2 mRNA (PMID 39012504)
